Organism: Salmonella typhi

Member: 4-hydroxybenzoate octaprenyltransferase, gene ubiA (STY4430), UniProt Q8XGZ7, EC 2.5.1.39
  all-trans-octaprenyl diphosphate + 4-hydroxybenzoate = 4-hydroxy-3-(all-trans-octaprenyl)benzoate + diphosphate [RHEA:27782]
  Cofactors: Mg(2+)
  Location: Cell inner membrane; Multi-pass membrane protein
  Evidence for the pathway: by sequence model
Member: Chorismate pyruvate-lyase, gene ubiC (STY4429), UniProt Q8Z1T7, EC 4.1.3.40
  chorismate = 4-hydroxybenzoate + pyruvate [RHEA:16505]
  Location: Cytoplasm
  Function: Removes the pyruvyl group from chorismate, with concomitant aromatization of the ring, to provide 4-hydroxybenzoate (4HB) for the ubiquinone pathway.
  Evidence for the pathway: by sequence model
Member: 3-octaprenyl-4-hydroxybenzoate carboxy-lyase, gene ubiD (STY3581), UniProt Q8Z3C3, EC 4.1.1.98
  a 4-hydroxy-3-(all-trans-polyprenyl)benzoate + H(+) = a 2-(all-trans-polyprenyl)phenol + CO2 [RHEA:41680]
  Cofactors: prenylated FMN, Mn(2+)
  Location: Cell membrane; Peripheral membrane protein
  Evidence for the pathway: by sequence model
Member: Ubiquinone/menaquinone biosynthesis C-methyltransferase UbiE, gene ubiE (STY3589), UniProt P0A2K6, EC 2.1.1.163, 2.1.1.201
  a 2-demethylmenaquinol + S-adenosyl-L-methionine = a menaquinol + S-adenosyl-L-homocysteine + H(+) [RHEA:42640]
  a 2-methoxy-6-(all-trans-polyprenyl)benzene-1,4-diol + S-adenosyl-L-methionine = a 5-methoxy-2-methyl-3-(all-trans-polyprenyl)benzene-1,4-diol + S-adenosyl-L-homocysteine + H(+) [RHEA:28286]
  Function: Methyltransferase required for the conversion of demethylmenaquinol (DMKH2) to menaquinol (MKH2) and the conversion of 2-polyprenyl-6-methoxy-1,4-benzoquinol (DDMQH2) to 2-polyprenyl-3-methyl-6-methoxy-1,4-benzoquinol (DMQH2).
  Evidence for the pathway: by sequence model
Member: Ubiquinone biosynthesis O-methyltransferase, gene ubiG (STY2505), UniProt Q8Z560, EC 2.1.1.222, 2.1.1.64
  a 3-demethylubiquinol + S-adenosyl-L-methionine = a ubiquinol + S-adenosyl-L-homocysteine + H(+) [RHEA:44380]
  a 3-(all-trans-polyprenyl)benzene-1,2-diol + S-adenosyl-L-methionine = a 2-methoxy-6-(all-trans-polyprenyl)phenol + S-adenosyl-L-homocysteine + H(+) [RHEA:31411]
  Evidence for the pathway: by sequence model
Member: Flavin prenyltransferase UbiX, gene ubiX (STY2586), UniProt P0A246, EC 2.5.1.129
  dimethylallyl phosphate + FMNH2 = prenylated FMNH2 + phosphate [RHEA:37743]
  Function: Flavin prenyltransferase that catalyzes the synthesis of the prenylated FMN cofactor (prenyl-FMN) for 4-hydroxy-3-polyprenylbenzoic acid decarboxylase UbiD. The prenyltransferase is metal-independent and links a dimethylallyl moiety from dimethylallyl monophosphate (DMAP) to the flavin N5 and C6 atoms of FMN.
Regulator: Probable protein kinase UbiB, gene ubiB (STY3587), UniProt P0A198, EC 2.7.-.-
  Location: Cell inner membrane; Multi-pass membrane protein
  Function: Is probably a protein kinase regulator of UbiI activity which is involved in aerobic coenzyme Q (ubiquinone) biosynthesis.

Pathway: ubiquinone biosynthesis (cofactor biosynthesis) in Salmonella typhi.
